NPAT (nuclear protein, coactivator of histone transcription)
Homo sapiens, CollecTRI2

Regulator class: transcription cofactor
Content: signed links from curated resources and from text mining of abstracts (ExTRI2); counts in brackets are statements of an increase or a decrease

Activated targets (1):
- PCSK9 (proprotein convertase subtilisin/kexin type 9): ExTRI2; PMID 22288532
